A biochemical reaction

Equation
Lathosterol + 2 Ferrocytochrome b5 + Oxygen + 2 H+ <=> 7-Dehydrocholesterol + 2 Ferricytochrome b5 + 2 H2O

Compounds
- H2O (C00001, H2O)
- Oxygen (C00007, O2)
- H+ (C00080, H)
- Ferricytochrome b5 (C00996)
- Ferrocytochrome b5 (C00999)
- 7-Dehydrocholesterol (C01164, C27H44O)
- Lathosterol (C01189, C27H46O)

Substrate-product pairs
- 7-Dehydrocholesterol / Lathosterol (RC00904)

Pathways
- Steroid biosynthesis (map00100)
- Metabolic pathways (map01100)
- Biosynthesis of secondary metabolites (map01110)

Modules
- Cholesterol biosynthesis, FPP => cholesterol (M00101)

The reaction described above: lathosterol,ferrocytochrome b5:oxygen oxidoreductase 5,6-dehydrogenating
KEGG reaction R07215

Enzymes
- 1.14.21.7 Transferred to (EC 1.14.19.20)

Orthologs
- Delta7-sterol 5-desaturase (SC5DL, ERG3, K00227): human SC5D; budding yeast ERG3; Arabidopsis STE1, AT3G02590

Cross-references
- RHEA: 46559
